β-alanine degradation II (PWY-1781)

Organism: Pseudomonas aeruginosa PAO1
Source: PAMDB

Proteins
Beta-alanine:pyruvate transaminase omega-amino acid--pyruvate transaminase (bauA, PA0132); methylmalonate-semialdehyde dehydrogenase (mmsA, PA3570)

Metabolites
NAD+; coenzyme+A; acetyl-CoA; CO2; NADH; L-alanine; malonate+semialdehyde; beta-alanine; pyruvate